gluconeogenesis II (Methanobacterium thermoautotrophicum)

Organisms with evidence: Methanothermobacter thermautotrophicus, Methylorubrum extorquens AM1, Sulfurisphaera tokodaii str. 7, Methanothermobacter thermautotrophicus str. Delta H, Thermotoga maritima, Trichomonas vaginalis, Clostridium acetobutylicum, Hydrogenobacter thermophilus, Pyrococcus furiosus, Methanococcus maripaludis, Chlamydomonas reinhardtii, Escherichia coli str. K-12 substr. MG1655, Arabidopsis thaliana, Saccharomyces cerevisiae, Spinacia oleracea, Bifidobacterium bifidum, Sulfurisphaera tokodaii, Limosilactobacillus fermentum, Lactococcus lactis, Homo sapiens, Mycoplasmoides pneumoniae M129, Giardia duodenalis, Mycobacterium tuberculosis H37Rv, Methanocaldococcus jannaschii, Enterococcus faecalis, Synechocystis sp. PCC 6803, Lactobacillus delbrueckii subsp. bulgaricus, Pyrococcus woesei, Zea mays, Synechococcus elongatus PCC 7942 = FACHB-805, Hevea brasiliensis, Streptococcus mutans, Lactiplantibacillus plantarum, Mycolicibacterium smegmatis, Aspergillus terreus, Flaveria bidentis, Parasynechococcus marenigrum WH 8102, Methanosarcina barkeri
Source: MetaCyc
The source copy stores no step order; order and directions below are inferred from shared metabolites.

Identifier: PWY-6142
Synonyms: carbohydrate biosynthesis (Methanobacterium thermoautotrophicum)
Pathway class: Gluconeogenesis
Part of: Methanobacterium thermoautotrophicum biosynthetic metabolism
Sub-pathways: reductive acetyl coenzyme A pathway II (autotrophic methanogens)
Linked pathways: oxaloacetate -> incomplete reductive TCA cycle -> L-aspartate biosynthesis; pyruvate -> L-alanine biosynthesis II; glycerone phosphate -> archaetidylserine and archaetidylethanolamine biosynthesis
Expected taxonomic range: Archaea

Reactions in order:
1. tetrahydromethanopterin + a formylmethanofuran + H+ <=> 5-formyl-tetrahydromethanopterin + a methanofuran (EC 2.3.1.101; 2.3.1.101-RXN)
   enzyme: formylmethanofuran:H4SPT formyltransferase, gene not recorded
   enzyme: formylmethanofuran:H4MPT formyltransferase, gene not recorded (protein Ftr)
   enzyme: formylmethanofuran:H4MPT formyltransferase [Methanothermobacter thermautotrophicus], encoded by ftr
   follows step 5
2. H+ + 5-formyl-tetrahydromethanopterin <=> 5,10-methenyltetrahydromethanopterin + H2O (EC 3.5.4.27; 3.5.4.27-RXN)
   enzyme: methenyltetrahydropterin cyclohydrolase [Methylobacterium extorquens], encoded by mch (MexAM1_META1p1763); activated by Na+
   enzyme: methenyl-H4SPT cyclohydrolase, gene not recorded (protein Mch)
   enzyme: methenyl-H4MPT cyclohydrolase, gene not recorded (protein Mch); activated by Mg2+; inhibited by 10-formyl-tetrahydromethanopterin, Mn2+
   enzyme: methenyl-H4MPT cyclohydrolase [Methanothermobacter thermautotrophicus], encoded by mch; located in cytosol
3. 5,10-methenyltetrahydromethanopterin + H2 <=> 5,10-methylene-tetrahydromethanopterin + H+ (EC 1.12.98.2; H2-METHYLENE-THMPT-DEHYDRO-RXN)
   enzyme: H2-forming methylene-H4MPT dehydrogenase [Methanothermobacter thermautotrophicus], encoded by hmd (MTH_1142)
4. 5,10-methylene-tetrahydromethanopterin + a reduced factor 420 <=> N5-methyltetrahydromethanopterin + an oxidized factor 420 (EC 1.5.98.2; METHELENE-THMPT-OXI-RXN)
   enzyme: F420-dependent methylene-H4MPT reductase [Methanothermobacter thermautotrophicus], encoded by mer (MTH_1752)
5. N5-methyltetrahydromethanopterin + CO2 + coenzyme A + 2 reduced ferredoxin [iron-sulfur] cluster + 2 H+ <=> tetrahydromethanopterin + acetyl-CoA + H2O + 2 oxidized ferredoxin [iron-sulfur] cluster (EC 2.3.3.M4; RXN-22566)
   enzyme: CO dehydrogenase/acetyl-CoA synthase complex, gene not recorded
6. acetyl-CoA + CO2 + 2 reduced ferredoxin [iron-sulfur] cluster + H+ <=> pyruvate + coenzyme A + 2 oxidized ferredoxin [iron-sulfur] cluster (EC 1.2.7.1; PYRUFLAVREDUCT-RXN)
   enzyme: pyruvate:ferredoxin oxidoreductase [Sulfolobus tokodaii], encoded by ST2300 (P72578); cofactors: a [4Fe-4S] iron-sulfur cluster, thiamine diphosphate, Mg2+
   enzyme: pyruvate synthase [Methanothermobacter thermautotrophicus], encoded by porA (MTH_1739) + porB (MTH_1738) + porC (MTH_1740) + porD (MTH_1740.1); cofactors: a [4Fe-4S] iron-sulfur cluster
   enzyme: pyruvate:ferredoxin oxidoreductase, gene not recorded; cofactors: thiamine diphosphate
   enzyme: pyruvate synthase, gene not recorded
   enzyme: pyruvate:ferredoxin oxidoreductase, gene not recorded (protein α subunit + β subunit); cofactors: a [4Fe-4S] iron-sulfur cluster, thiamine diphosphate; inhibited by coenzyme A (competitive)
   enzyme: pyruvate-ferredoxin oxidoreductase, gene not recorded
   enzyme: pyruvate:ferredoxin oxidoreductase [Thermotoga maritima], encoded by porA (TM_0017) + porB (TM_0018) + porC (TM_0015) + porD (TM_0016); cofactors: a [2Fe-2S] iron-sulfur cluster, a [4Fe-4S] iron-sulfur cluster, thiamine diphosphate; inhibited by nitrite
   enzyme: pyruvate:ferredoxin oxidoreductase [Trichomonas vaginalis], encoded by pfoA (Q27088); cofactors: a [4Fe-4S] iron-sulfur cluster, thiamine diphosphate; inhibited by acetyl-CoA (competitive)
   enzyme: pyruvate synthase [Clostridium acetobutylicum], encoded by pfoA (Q97GY6); cofactors: thiamine diphosphate; inhibited by coenzyme A
   enzyme: pyruvate-ferredoxin oxidoreductase, gene not recorded (protein pyruvate-ferredoxin oxidoreductase subunit); cofactors: thiamine, an iron-sulfur cluster
   enzyme: pyruvate:ferredoxin oxidoreductase [Hydrogenobacter thermophilus], encoded by porA (Q9LBF9) + porB (Q9LBF8) + porG (Q9LBF7) + porD (Q9LBG0)
   enzyme: pyruvate ferredoxin oxidoreductase, gene not recorded (protein pyruvate ferredoxin oxidoreductase α subunit + pyruvate ferredoxin oxidoreductase β subunit + pyruvate ferredoxin oxidoreductase δ subunit + pyruvate ferredoxin oxidoreductase γ subunit)
   enzyme: pyruvate:ferredoxin oxidoreductase, gene not recorded
   enzyme: pyruvate synthase [Pyrococcus furiosus], encoded by porG, porD, porB, porA
   enzyme: pyruvate synthase [Hydrogenobacter thermophilus], encoded by porE
   enzyme: pyruvate synthase [Methanococcus maripaludis], encoded by porD, porC, porB, porA
   enzyme: pyruvate synthase [Chlamydomonas reinhardtii], encoded by PFR1
7. H2O + pyruvate + ATP <=> 2 H+ + phosphate + phosphoenolpyruvate + AMP (EC 2.7.9.2; PEPSYNTH-RXN)
   enzyme: phosphoenolpyruvate synthetase [Escherichia coli], encoded by ppsA (b1702); cofactors: Mg2+; inhibited by 2-oxoglutarate, oxalate, fluoride, phosphoenolpyruvate, oxaloacetate, AMP, ADP, p-hydroxymercuribenzoate; located in cytosol
   enzyme: phosphoenolpyruvate synthetase [Pyrococcus furiosus], encoded by ppsA (PF0043); cofactors: Ca2+
   enzyme: pyruvate, water dikinase, gene not recorded (protein pyruvate, water dikinase monomer)
8. α-D-glucose 6-phosphate <=> β-D-fructofuranose 6-phosphate (EC 5.3.1.9; PGLUCISOM-RXN)
   enzyme: phosphoglucose isomerase [Arabidopsis thaliana], encoded by PGI1 (At4g24620); located in plastid
   enzyme: glucose-6-phosphate isomerase [Escherichia coli], encoded by pgi (b4025); inhibited by phosphoenolpyruvate (competitive), D-gluconate 6-phosphate; located in cytosol
   enzyme: phosphohexose isomerase, gene not recorded; inhibited by Hg2+, Ni2+, Sr2+, Zn2+, Cd2+, D-gluconate 6-phosphate (competitive), D-ribulose 5-phosphate (competitive), D-ribose 5-phosphate (competitive)
   enzyme: glucose-6-phosphate isomerase [Saccharomyces cerevisiae], encoded by PGI1 (YBR196C)
   enzyme: glucose-6-phosphate isomerase, gene not recorded (protein cytosolic glucose-6-phosphate isomerase)
   enzyme: glucose-6-phosphate isomerase [Spinacia oleracea], encoded by GPIS; located in cytoplasm
   enzyme: glucose-6-phosphate isomerase [Bifidobacterium bifidum], encoded by pgi
   enzyme: glucose-6-phosphate isomerase [Sulfolobus tokodaii], encoded by ST0242 (STK_02420)
   enzyme: glucose-6-phosphate isomerase [Lactobacillus fermentum], encoded by fruI (Q83XM3)
   enzyme: glucose-6-phosphate isomerase [Lactococcus lactis], encoded by pgi (LL2168)
   enzyme: glucose-6-phosphate isomerase [Homo sapiens], encoded by GPI (P06744)
   enzyme: glucose-6-phosphate isomerase [Mycoplasma pneumoniae], encoded by pgi (MPN_250); located in cytosol
   enzyme: glucose-6-phosphate isomerase [Giardia intestinalis], encoded by GL50803_9115 (E2RTY6)
   enzyme: glucose-6-phosphate isomerase [Pyrococcus furiosus], encoded by pgiA (PF0196)
   enzyme: glucose-6-phosphate isomerase [Thermotoga maritima], encoded by pgi (TM_1385)
   enzyme: glucose-6-phosphate isomerase [Mycobacterium tuberculosis], encoded by pgi (Rv0946c); located in inner membrane (sensu Actinobacteria), cytosol
9. β-D-fructofuranose 6-phosphate + ADP <=> H+ + β-D-fructose 1,6-bisphosphate + AMP (EC 2.7.1.146; R302-RXN)
   enzyme: ADP-dependent phosphofructokinase [Pyrococcus furiosus], encoded by pfkA (PF1784); cofactors: Co2+, Mn2+, Mg2+; inhibited by ATP (competitive), AMP (competitive), sodium chloride, potassium chloride
10. β-D-fructose 1,6-bisphosphate <=> glycerone phosphate + D-glyceraldehyde 3-phosphate (EC 4.1.2.13; F16ALDOLASE-RXN)
   enzyme: fructose-1,6-bisphosphate aldolase, gene not recorded (protein cytosolic fructose-bisphosphate aldolase)
   enzyme: D-fructose-1,6-bisphosphate D-glyceraldehyde-3-phosphate-lyase (glycerone-phosphate-forming) [Methanocaldococcus jannaschii], encoded by MJ1585
   enzyme: fructose-1,6-bisphosphate aldolase, gene not recorded (protein fructose-1,6-bisphosphate aldolase subunit); inhibited by D-ribose 5-phosphate (competitive), AMP (competitive), ADP (competitive), ATP
   enzyme: fructose bisphosphate aldolase, gene not recorded (protein fructose bisphosphate aldolase subunit); inhibited by EDTA
   enzyme: fructose-bisphosphate aldolase [Homo sapiens], encoded by ALDOC (P09972), ALDOA (P04075)
   enzyme: fructose-1,6-bisphosphate aldolase [Spinacia oleracea], encoded by FBA2 (P16096); located in chloroplast
   enzyme: fructose-1,6-bisphosphate aldolase, gene not recorded; activated by D-ribose 5-phosphate; inhibited by L-dehydro-ascorbate, phosphoenolpyruvate, D-gluconate 6-phosphate
   enzyme: fructose-bisphosphate aldolase, gene not recorded
   enzyme: fructose bisphosphate aldolase [Escherichia coli], encoded by fbaA (b2925); cofactors: Zn2+; activated by ammonium, K+; inhibited by Ni2+, EDTA; located in cell wall (sensu Gram-negative Bacteria), inner membrane (sensu Gram-negative Bacteria), cytosol
   enzyme: fructose-1,6-bisphosphate aldolase [Methanocaldococcus jannaschii], encoded by aroA' (MJ0400)
   enzyme: fructose-bisphosphate aldolase, gene not recorded; cofactors: Zn2+
   enzyme: fructose-1,6-bisphosphate aldolase [Spinacia oleracea], encoded by FBA1 (P29356); located in cytosol
   enzyme: fructose-bisphosphate aldolase [Escherichia coli], encoded by fbaB (b2097); activated by citrate; inhibited by borohydride (irreversible); located in cytosol
   enzyme: fructose-1,6-bisphosphate aldolase [Pyrococcus furiosus], encoded by fba (PF1956); activated by citrate
   enzyme: D-fructose 1,6-bisphosphate aldolase, gene not recorded (protein fructose-1,6-biphosphate aldolase); inhibited by glycerone phosphate (competitive)
   enzyme: fructose-bisphosphate aldolase [Mycoplasma pneumoniae], encoded by fba (MPN_025)
   enzyme: fructose-bisphosphate aldolase [Homo sapiens], encoded by ALDOB (P05062); located in cytoplasm
   enzyme: fructose-bisphosphate aldolase [Enterococcus faecalis], encoded by fba
   enzyme: fructose-bisphosphate aldolase [Synechocystis sp. PCC 6803], encoded by fbaA (sll0018), fbaB (slr0943)
11. glycerone phosphate <=> D-glyceraldehyde 3-phosphate (EC 5.3.1.1; TRIOSEPISOMERIZATION-RXN)
   enzyme: triosephosphate isomerase [Lactococcus lactis], encoded by tpiA (LL1134)
   enzyme: D-glyceraldehyde-3-phosphate aldose-ketose-isomerase [Methanocaldococcus jannaschii], encoded by tpiA (MJ1528)
   enzyme: triosephosphate isomerase [Lactobacillus delbrueckii], encoded by tpiA (O32757)
   enzyme: triose phosphate isomerase, gene not recorded (protein cytosolic triose phosphate isomerase); inhibited by β-D-fructose 1,6-bisphosphate, 2-phosphoglycolate, succinate, ATP, citrate, 2-phospho-D-glycerate (competitive), 2,3-diphospho-D-glycerate (competitive), β-D-glucose 6-phosphate, β-D-fructofuranose 6-phosphate, 3-phospho-D-glycerate (competitive), α-D-glucopyranose 1-phosphate, phosphoenolpyruvate (competitive), chloroacetol-phosphate (irreversible)
   enzyme: triosephosphate isomerase [Methanothermobacter thermautotrophicus], encoded by tpiA (MTH_1041)
   enzyme: triosephosphate isomerase [Thermotoga maritima], encoded by pgk (TM_0689); located in cytosol
   enzyme: triosephosphate isomerase [Synechocystis sp. PCC 6803], encoded by tpiA (Q95554)
   enzyme: triosephosphate isomerase [Homo sapiens], encoded by TPI1 (P60174)
   enzyme: triose phosphate isomerase [Pyrococcus woesei], encoded by tpiA (P62003)
   enzyme: triosephosphate isomerase [Mycoplasma pneumoniae], encoded by tpiA (MPN_629)
   enzyme: triosephosphate isomerase, gene not recorded (protein cytosolic triosephosphate isomerase); inhibited by iodoacetate, arsenate (competitive), 2-phosphoglycolate (competitive), copper sulfate, p-hydroxymercuribenzoate
   enzyme: triose-phosphate isomerase [Arabidopsis thaliana], encoded by CTIMC (At3g55440); inhibited by glutathione disulfide
   enzyme: triosephosphate isomerase, gene not recorded (protein plastidic triosephosphate isomerase); inhibited by p-hydroxymercuribenzoate, copper sulfate, iodoacetate, arsenate (competitive), 2-phospho-D-glycerate (competitive)
   enzyme: triose-phosphate isomerase [Escherichia coli], encoded by tpiA (b3919); inhibited by 2-phosphoglycolate (competitive); located in cytosol
12. D-glyceraldehyde 3-phosphate + H2O + 2 oxidized ferredoxin [iron-sulfur] cluster => 3-phospho-D-glycerate + 2 reduced ferredoxin [iron-sulfur] cluster + 3 H+ (EC 1.2.7.6; 1.2.7.6-RXN)
   enzyme: glyceraldehyde-3-phosphate ferredoxin oxidoreductase, gene not recorded; cofactors: molybdopterin, Zn2+, Fe2+, W+6
   enzyme: glyceraldehyde-3-phosphate ferredoxin oxidoreductase [Pyrococcus furiosus], encoded by gor
   follows step 10
13. 3-phospho-D-glycerate <=> 2-phospho-D-glycerate (EC 5.4.2.12; 3PGAREARR-RXN)
   enzyme: 2,3-bisphosphoglycerate-independent phosphoglycerate mutase [Escherichia coli], encoded by gpmM (b3612); cofactors: Mn2+; located in cytosol
   enzyme: 2,3-bisphosphoglycerate-independent phosphoglycerate mutase [Mycoplasma pneumoniae], encoded by pgmI (MPN_628)
   enzyme: phosphoglycerate mutase [Methanothermobacter thermautotrophicus], encoded by apgM1 (MTH_1591), apgM2 (MTH_418)
   enzyme: 2,3-bisphosphoglycerate-independent phosphoglycerate mutase [Methanocaldococcus jannaschii], encoded by apgM1 (MJ1612); activated by Mg2+ (allosteric)
   enzyme: 2,3-bisphosphoglycerate-dependent phosphoglycerate mutase [Zea mays], encoded by PGAM-i (P30792); located in cytosol
   enzyme: phosphoglycerate mutase [Synechococcus elongatus], encoded by pgam1 (Q31R02)
   enzyme: 2,3-bisphosphoglycerate-independent phosphoglycerate mutase [Pyrococcus furiosus], encoded by pgm
14. 2-phospho-D-glycerate <=> phosphoenolpyruvate + H2O (EC 4.2.1.11; 2PGADEHYDRAT-RXN)
   enzyme: phosphoglycerate enolase [Homo sapiens], encoded by ENO2 (P09104), ENO3 (P13929), ENO1 (P06733); located in cytosol
   enzyme: enolase [Pyrococcus furiosus], encoded by eno (PF0215); cofactors: Mn2+, Mg2+; inhibited by citrate (competitive), D-threo-isocitrate
   enzyme: enolase [Saccharomyces cerevisiae], encoded by ENO2 (YHR174W)
   enzyme: enolase, gene not recorded (protein cytosolic enolase); activated by Mg2+; inhibited by diphosphate (competitive), Ni2+ (competitive), 2-phosphoglycolate (competitive), fluoride, Ca2+ (noncompetitive)
   enzyme: enolase, gene not recorded (protein Eno); cofactors: Mg2+; inhibited by phosphate (competitive), fluoride (competitive)
   enzyme: enolase [Hevea brasiliensis], encoded by ENO1 (Q9LEJ0)
   enzyme: enolase [Synechococcus elongatus], encoded by eno (Synpcc7942_0639)
   enzyme: enolase, gene not recorded
   enzyme: phosphopyruvate hydratase [Methanothermobacter thermautotrophicus], encoded by eno (MTH_43)
   enzyme: enolase [Escherichia coli], encoded by eno (b2779); cofactors: Mg2+; inhibited by fluoride; located in cytosol, extracellular space, cytoskeleton
   enzyme: enolase [Streptococcus mutans], encoded by eno (SMU_1247); activated by Mg2+ (allosteric); inhibited by fluoride (competitive), fluoride (noncompetitive), acidulated phosphate fluoride (competitive)
   enzyme: enolase [Mycoplasma pneumoniae], encoded by eno (MPN_606)
   enzyme: enolase [Lactobacillus plantarum], encoded by eno (Q5NJY7)
   enzyme: enolase [Arabidopsis thaliana], encoded by LOC2 (At2g36530); located in cytoplasm
   enzyme: enolase, gene not recorded (protein plastidic enolase); activated by Mg2+; inhibited by Ca2+ (competitive), 2-phosphoglycolate (competitive), diphosphate (competitive), fluoride, Ni2+ (competitive)
   enzyme: enolase [Thermotoga maritima], encoded by eno; located in cytosol
   enzyme: enolase [Methylobacterium extorquens], encoded by eno
15. phosphoenolpyruvate + hydrogencarbonate => phosphate + oxaloacetate (EC 4.1.1.31; PEPCARBOX-RXN)
   enzyme: phosphoenolpyruvate carboxylase, gene not recorded
   enzyme: phosphoenolpyruvate carboxylase [Arabidopsis thaliana], encoded by PPC3 (At3g14940); located in cytosol
   enzyme: phosphoenolpyruvate carboxylase, gene not recorded; cofactors: Mg2+; activated by β-D-glucose 6-phosphate (allosteric), glycine (allosteric); inhibited by (S)-malate (allosteric), L-aspartate (allosteric)
   enzyme: phosphoenolpyruvate carboxylase [Methanothermobacter thermautotrophicus], encoded by ppcA (MTH_943); activated by Mg2+ (allosteric); inhibited by GTP, L-aspartate, ATP, potassium chloride, sodium chloride, ADP
   enzyme: phosphoenolpyruvate carboxylase [Methylobacterium extorquens], encoded by ppcA (MexAM1_META1p1732)
   enzyme: phosphoenolpyruvate carboxylase, gene not recorded; activated by phosphate
   enzyme: phosphoenolpyruvate carboxylase [Escherichia coli], encoded by ppc (b3956); cofactors: Mg2+; activated by dioxane, acetyl-CoA (allosteric), β-D-fructose 1,6-bisphosphate (allosteric), GTP (allosteric), CDP, CMP, an alcohol; inhibited by L-aspartate (allosteric), (S)-malate (allosteric), (RS)-phosphomalate, phospholactate (competitive); located in cytosol
   enzyme: phosphoenolpyruvate carboxylase [Zea mays], encoded by pep1; located in cytoplasm
   follows step 7
16. pyruvate + hydrogencarbonate + ATP => H+ + oxaloacetate + ADP + phosphate (EC 6.4.1.1; PYRUVATE-CARBOXYLASE-RXN)
   enzyme: pyruvate carboxylase [Mycobacterium smegmatis], encoded by pyc (Q9F843); cofactors: biotin; activated by Mg2+ (allosteric), acetyl-CoA (allosteric), Co2+ (allosteric), Mn2+ (allosteric); inhibited by L-aspartate
   enzyme: pyruvate carboxylase [Methanothermobacter thermautotrophicus], encoded by pycA (MTH_1917) + pycB (MTH_1107); cofactors: biotin; activated by Mg2+ (allosteric); inhibited by 2-oxoglutarate, ADP
   enzyme: pyruvate carboxylase [Homo sapiens], encoded by PC (P11498); located in mitochondrial lumen, mitochondrion, cytoplasm
   enzyme: pyruvate carboxylase [Aspergillus terreus], encoded by pyc (O93918); cofactors: biotin
   enzyme: pyruvate carboxylase [Methanococcus maripaludis], encoded by picB (Q6M0D1) + picA (Q6M0D0)
   follows step 6
17. hydrogencarbonate + H+ <=> CO2 + H2O (EC 4.2.1.1; RXN0-5224)
   enzyme: β-carbonic anhydrase [Flaveria bidentis], encoded by CA3 (Q84Y09); cofactors: Zn2+
   enzyme: carbonic anhydrase [Methanothermobacter thermautotrophicus], encoded by cab (Q50565); cofactors: Zn2+
   enzyme: carbonic anhydrase [Escherichia coli], encoded by can (b0126); cofactors: Zn2+; located in cytosol
   enzyme: carbonate dehydratase [Arabidopsis thaliana], encoded by CA1 (At3g01500); located in chloroplast
   enzyme: carbonic anhydrase [Homo sapiens], encoded by CA1 (P00915); located in extracellular space, cytoplasm
   enzyme: carbonic anhydrase [Escherichia coli], encoded by cynT (b0339); cofactors: Zn2+; inhibited by acetazolamide, cyanate; located in cytosol
   enzyme: carbonate dehydratase [Zea mays], encoded by CA2
   enzyme: carbonate dehydratase [Parasynechococcus marenigrum WH 8102], encoded by ndhA (SYNW2274), ndhB (SYNW1873), ndhC (SYNW0207), ndhE (Q7U405), ndhH (SYNW2299), ndhI (SYNW2273), ndhJ (SYNW0209), ndhK (SYNW0208), ndhL (SYNW1521), ndhM (SYNW2258), ndhN (SYNW2066); located in thylakoid membrane
   enzyme: carbonate dehydratase [Parasynechococcus marenigrum WH 8102], encoded by ndhG (Q7U404); located in inner membrane (sensu Gram-negative Bacteria)
   enzyme: carbonate dehydratase [Parasynechococcus marenigrum WH 8102], encoded by ndhO (SYNW2219); located in thylakoid membrane, inner membrane (sensu Gram-negative Bacteria)
   enzyme: carbonate dehydratase [Parasynechococcus marenigrum WH 8102], encoded by ndhD4 (Q7U5J4), ndhF4 (Q7U5J3); located in membrane
   enzyme: carbonate dehydratase [Parasynechococcus marenigrum WH 8102], encoded by cupB (Q7U5J5)
18. 2 oxidized ferredoxin [iron-sulfur] cluster + a formylmethanofuran + H2O <=> 2 reduced ferredoxin [iron-sulfur] cluster + a methanofuran + CO2 + H+ (EC 1.2.7.12; FORMYLMETHANOFURAN-DEHYDROGENASE-RXN)
   enzyme: formylmethanofuran dehydrogenase, gene not recorded (protein FwdA protein + FwdB protein + FwdC protein + FwdD protein); cofactors: bis(guanylyl tungstenpterin) cofactor
   enzyme: formylmethanofuran dehydrogenase [Methanothermobacter thermautotrophicus], encoded by fmdC (MTH_918); cofactors: bis(guanylyl molybdopterin) cofactor; inhibited by hydrogen cyanide
   enzyme: formylmethanofuran dehydrogenase, gene not recorded (protein FmdA + FmdB + FmdC + FmdD + FmdE + FmdF); cofactors: bis(guanylyl molybdopterin) cofactor, a [4Fe-4S] iron-sulfur cluster; inhibited by hydrogen cyanide
   enzyme: formylmethanofuran dehydrogenase [Methanosarcina barkeri], encoded by fmdF, fmdE, fmdD, fmdC, fmdB, fmdA
   enzyme: formylmethanofuran dehydrogenase [Methanothermobacter thermautotrophicus], encoded by fmdB, fwdD, fwdC, fwdB, fwdA

Genes (92): ftr, mch, hmd, mer, ST2300, porA, porB, porC, porD, pfoA, porG, porE, PFR1, ppsA, PGI1, pgi, GPIS, ST0242, fruI, GPI, GL50803_9115, pgiA, pfkA, MJ1585, ALDOC, FBA2, ALDOA, fbaA, aroA', FBA1, fbaB, fba, ALDOB, tpiA, pgk, TPI1, CTIMC, gor, gpmM, pgmI, apgM1, PGAM-i, apgM2, pgam1, pgm, ENO2, eno, ENO1, ENO3, LOC2, PPC3, ppcA, ppc, pep1, pyc, pycA, pycB, PC, picB, picA, CA3, cab, can, CA1, cynT, CA2, ndhA, ndhB, ndhC, ndhE, ndhG, ndhH, ndhI, ndhJ, ndhK, ndhL, ndhM, ndhN, ndhO, ndhD4, ndhF4, cupB, fmdC, fmdF, fmdE, fmdD, fmdB, fmdA, fwdD, fwdC, fwdB, fwdA
